Organism: Homo sapiens

Ligands in cell-cell communication lists:
- GP5 (Platelet glycoprotein V): listed by Cellinker (via LIANA), NicheNet v2
- LY6G6F (Lymphocyte antigen 6 complex locus protein G6f): listed by NicheNet v2

Receptor: LAYN
Protein name: Layilin